# RNA-dependent RNA polymerase
KEGG ortholog K11699
Symbol: RDR, RDRP
EC: 2.7.7.48

Functional classification
- KEGG Orthology (KO) > Brite Hierarchies > Protein families: genetic information processing > Chromosome and associated proteins
- Enzymes > 2. Transferases > 2.7  Transferring phosphorus-containing groups > 2.7.7  Nucleotidyltransferases > 2.7.7.48  RNA-directed RNA polymerase
- Chromosome and associated proteins > Eukaryotic type > Gene silencing > RNA interference (RNAi) pathway > RDRC (RNA-directed RNA polymerase complex)

Genes in model organisms
- Arabidopsis thaliana (thale cress): RDR1, AT2G19910, AT2G19920, AT2G19930, RDR6, RDR2
- Schizosaccharomyces pombe (fission yeast): rdp1
- Oryza sativa japonica (Japanese rice): SHL2, 4327335, OsRDR4, 4330655, OsRDR2

Cross-references
- GO: 0003968

References
- Mourrain P et al. Arabidopsis SGS2 and SGS3 genes are required for posttranscriptional gene silencing and natural virus resistance. Cell 101:533-42 (2000) PMID:10850495
- Motamedi MR et al. Two RNAi complexes, RITS and RDRC, physically interact and localize to noncoding centromeric RNAs. Cell 119:789-802 (2004) PMID:15607976
